L 748,337
Didelphis virginiana, Comparative Toxicogenomics Database, MeSH C120576

Interactions in context:
- L 748,337 inhibits the reaction [disodium (R,R)-5-(2-((2-(3-chlorophenyl)-2-hydroxyethyl)-amino)propyl)-1,3-benzodioxole-2,3-dicarboxylate binds to and results in increased activity of ADRB3 protein] (PMID 12404226)
